Dicloxacillin Action Pathway (SMP0125920, PW127492)

Organism: Streptococcus pneumoniae (strain ATCC BAA-255 / R6)
Category: Metabolite Pathway / Drug Action

Summary:
Dicloxacillin is an Dicloxacillin is an oral, second generation penicillin antibiotic that is used to treat bacterial infections caused by penicillinase-resistant staphylococci. Dicloxacillin is a beta-lactamase resistant penicillin similar to oxacillin. Dicloxacillin has in vitro activity against gram-positive and gram-negative aerobic and anaerobic bacteria. Dicloxacillin exerts a bactericidal action against penicillin-susceptible microorganisms during the state of active multiplication. It inhibits the biosynthesis of the bacterial cell wall. By binding to specific penicillin-binding proteins (PBPs) located inside the bacterial cell wall, dicloxacillin inhibits the third and last stage of bacterial cell wall synthesis. Cell lysis is then mediated by bacterial cell wall autolytic enzymes such as autolysins; it is possible that dicloxacillin interferes with an autolysin inhibitor.

Genes in the diagram:
penA

Compounds and other labels in the diagram:
D-Alanine; D-Aspartic acid; Dicloxacillin; Penicillin; Peptide; Protein

References:
PMID 2115510